CRABP2+RXRA
Organism: Homo sapiens

Ligands in cell-cell communication lists:
1. ALDH1A1 (Aldehyde dehydrogenase 1A1): listed by OmniPath ligrecextra
2. ALDH1A2 (Retinal dehydrogenase 2): listed by OmniPath ligrecextra
3. ALDH1A3 (Retinaldehyde dehydrogenase 3): listed by OmniPath ligrecextra